RHEA:82427: 3-hydroxy-L-kynurenine + oxaloacetate = 4-(2-amino-3-hydroxyphenyl)-2,4-dioxobutanoate + L-aspartate

Left side:
- 3-hydroxy-L-kynurenine [3-hydroxy-L-kynurenine zwitterion]: CHEBI:58125; formula C10H12N2O4, charge 0; SMILES Nc1c(O)cccc1C(=O)C[C@H]([NH3+])C(=O)[O-]
- oxaloacetate [oxaloacetate(2−)]: CHEBI:16452; formula C4H2O5, charge -2; SMILES O=C([O-])CC(=O)C(=O)[O-]
Right side:
- 4-(2-amino-3-hydroxyphenyl)-2,4-dioxobutanoate: CHEBI:157756; formula C10H8NO5, charge -1; SMILES Nc1c(O)cccc1C(=O)CC(=O)C(=O)[O-]
- L-aspartate [L-aspartate(1−)]: CHEBI:29991; formula C4H6NO4, charge -1; SMILES [NH3+][C@@H](CC(=O)[O-])C(=O)[O-]
Reaction SMILES (left to right): NC1=C(O)C=CC=C1C(=O)C[C@H]([NH3+])C(=O)[O-].O=C([O-])CC(=O)C(=O)[O-]>>NC1=C(O)C=CC=C1C(=O)CC(=O)C(=O)[O-].[NH3+][C@@H](CC(=O)[O-])C(=O)[O-]
Status: approved, chemically balanced.

Enzymes curated in Swiss-Prot (1 proteins, 1 organisms):
- Aedes aegypti (Yellowfever mosquito) (Culex aegypti): HKT, 3-hydroxykynurenine transaminase (Q0IG34; experimental; PMID:12220660)

Literature: PMID:12220660
